Organism: Pyrobaculum aerophilum (strain ATCC 51768 / DSM 7523 / JCM 9630 / CIP 104966 / NBRC 100827 / IM2)

Sub-pathway: L-seryl-tRNA(Sec) from L-serine and tRNA(Sec)
Step 1 of 1: Serine--tRNA ligase, gene serS (PAE3158), UniProt Q8ZTP4, EC 6.1.1.11
  tRNA(Ser) + L-serine + ATP = L-seryl-tRNA(Ser) + AMP + diphosphate + H(+) [RHEA:12292]
  tRNA(Sec) + L-serine + ATP = L-seryl-tRNA(Sec) + AMP + diphosphate + H(+) [RHEA:42580]
  Location: Cytoplasm
  Evidence for the pathway: by sequence model

Pathway: selenocysteinyl-tRNA(Sec) biosynthesis (aminoacyl-trna biosynthesis) in Pyrobaculum aerophilum (strain ATCC 51768 / DSM 7523 / JCM 9630 / CIP 104966 / NBRC 100827 / IM2).
